Irani2015 - Genome-scale metabolic model of P.pastoris N-glycosylation (BioModels BIOMD0000001096): Pentose phosphate pathway
Organism: Komagataella pastoris
16 reactions and 19 genes.

reaction | equation | compartment | EC | gene rule | PMID
beta-D-Glucose:NADP+ 1-oxoreductase | beta-D-Glucose_C6H12O6 + NADP+_C21H28N7O17P3 -> H+_H + NADPH_C21H30N7O17P3 + D-Glucono-1,5-lactone_C6H10O6 | cytosol | - | - | -
spontaneous conversion | H2O_H2O + D-Glucono-1,5-lactone_C6H10O6 <-> D-Gluconic acid_C6H12O7 | cytosol | - | - | -
ATP:D-Gluconate 6-phosphotransferase | ATP_C10H16N5O13P3 + D-Gluconic acid_C6H12O7 -> ADP_C10H15N5O10P2 + 6-Phospho-D-gluconate_C6H13O10P | cytosol | - | PAS_chr1-4_0669 | -
6-phospho-D-gluconate:NADP+ 2-oxidoreductase (decarboxylating) | NADP+_C21H28N7O17P3 + 6-Phospho-D-gluconate_C6H13O10P -> H+_H + CO2_CO2 + NADPH_C21H30N7O17P3 + D-Ribulose 5-phosphate_C5H11O8P | cytosol | - | PAS_chr3_0277 | -
D-Ribulose-5-phosphate 3-epimerase | D-Ribulose 5-phosphate_C5H11O8P <-> D-Xylulose 5-phosphate_C5H11O8P | cytosol | - | - | -
Sedoheptulose-7-phosphate:D-glyceraldehyde-3-phosphate | D-Glyceraldehyde 3-phosphate_C3H7O6P + Sedoheptulose 7-phosphate_C7H15O10P <-> D-Ribose 5-phosphate_C5H11O8P + D-Xylulose 5-phosphate_C5H11O8P | cytosol | - | (PAS_chr3_0834) or (PAS_chr3_0832) or (PAS_chr1-4_0150) | -
ATP:D-ribose-5-phosphate diphosphotransferase | ATP_C10H16N5O13P3 + D-Ribose 5-phosphate_C5H11O8P <-> AMP_C10H14N5O7P + 5-Phospho-alpha-D-ribose 1-diphosphate_C5H13O14P3 | cytosol | - | (PAS_chr3_0062) or (PAS_chr1-1_0436) or (PAS_chr2-2_0174) or (PAS_chr1-1_0006) | -
D-ribose-5-phosphate aldose-ketose-isomerase | D-Ribose 5-phosphate_C5H11O8P <-> D-Ribulose 5-phosphate_C5H11O8P | cytosol | - | (PAS_chr4_0213) or (PAS_chr4_0212) | -
D-Ribose 1,5-phosphomutase | alpha-D-Ribose 1-phosphate_C5H11O8P <-> D-Ribose 5-phosphate_C5H11O8P | cytosol | - | PAS_chr1-4_0264 | -
beta-D-Fructose 6-phosphate:D-glyceraldehyde-3-phosphate | beta-D-Fructose 6-phosphate_C6H13O9P + D-Glyceraldehyde 3-phosphate_C3H7O6P <-> D-Xylulose 5-phosphate_C5H11O8P + D-Erythrose 4-phosphate_C4H9O7P | cytosol | - | (PAS_chr3_0834) or (PAS_chr3_0832) or (PAS_chr1-4_0150) | -
ATP:D-xylulose 5-phosphotransferase | ADP_C10H15N5O10P2 + D-Xylulose 5-phosphate_C5H11O8P -> ATP_C10H16N5O13P3 + D-Xylulose | cytosol | - | - | -
ATP:D-ribose 5-phosphotransferase | ATP_C10H16N5O13P3 + D-Ribose_C5H10O5 -> ADP_C10H15N5O10P2 + D-Ribose 5-phosphate_C5H11O8P | cytosol | - | PAS_chr3_0604 | -
D-arabinitol:NAD 4-oxidoreductase | NADH_C21H29N7O14P2 + H+_H + D-Xylulose -> NAD+_C21H27N7O14P2 + D-Arabitol | cytosol | - | PAS_chr2-1_0775 | -
sedoheptulose-7-phosphate:D-glyceraldehyde-3-phosphate | D-Glyceraldehyde 3-phosphate_C3H7O6P + Sedoheptulose 7-phosphate_C7H15O10P <-> beta-D-Fructose 6-phosphate_C6H13O9P + D-Erythrose 4-phosphate_C4H9O7P | cytosol | - | (PAS_chr2-2_0337) or (PAS_chr2-2_0338) | -
beta-D-Glucose-6-phosphate:NADP+ 1-oxoreductase | alpha-D-Glucose 6-phosphate_C6H13O9P + NADP+_C21H28N7O17P3 -> H+_H + NADPH_C21H30N7O17P3 + D-Glucono-1,5-lactone 6-phosphate_C6H11O9P | cytosol | - | PAS_chr2-1_0308 | -
6-Phospho-D-glucono-1,5-lactone lactonohydrolase | H2O_H2O + D-Glucono-1,5-lactone 6-phosphate_C6H11O9P -> 6-Phospho-D-gluconate_C6H13O10P | cytosol | - | (PAS_chr3_1126) or (PAS_chr1-1_0277) | -